DDB1- and CUL4-associated factor 7
KEGG ortholog K11805
Symbol: DCAF7, HAN11

Pathways:
  Polycomb repressive complex (map03083)

Functional classification:
  KEGG Orthology (KO) > Brite Hierarchies > Protein families: genetic information processing > Ubiquitin system
  KEGG Orthology (KO) > Brite Hierarchies > Protein families: genetic information processing > Chromosome and associated proteins
  Ubiquitin system > Ubiquitin ligases (E3) > Multi subunit type E3 > Cul4 complex > Target recognizing subunit (DCAF)
  Chromosome and associated proteins > Eukaryotic type > Histone modification proteins > Polycomb repressive complex (PRC) and associated proteins > Noncanonical PRC1 (PRC1.3/1.5)

Genes in model organisms:
  Homo sapiens (human): DCAF7
  Mus musculus (house mouse): Dcaf7
  Drosophila melanogaster (fruit fly): wap
  Caenorhabditis elegans (nematode): swan-2, swan-1
  Saccharomyces cerevisiae (budding yeast): YPL247C
  Arabidopsis thaliana (thale cress): ATAN11, LWD2, TTG1
  Rattus norvegicus (rat): Dcaf7
  Danio rerio (zebrafish): dcaf7
  Schizosaccharomyces pombe (fission yeast): dca7
  Oryza sativa japonica (Japanese rice): 4329512, 4330331

References:
  Jin J et al. A family of diverse Cul4-Ddb1-interacting proteins includes Cdt2, which is required for S phase destruction of the replication factor Cdt1. Mol Cell 23:709-21 (2006) doi:10.1016/j.molcel.2006.08.010
